TBX3: innate immunity interactions
Curated in InnateDB. Organism: Homo sapiens.

AES interacts with TBX3 (physical association). two hybrid, PMID 25416956